Caption: An illustration of the model's suggested interactions between drugs coincident with Parkinson's disease and proteins belonging to the pyruvate metabolism pathway. Node and edge representation is the same as .
Paper: A Structure-Based Approach for Mapping Adverse Drug Reactions to the Perturbation of Underlying Biological Pathways. Izhar Wallach, et al. PLoS One. 2010;5(8):e12063. PMC2925884, F5
Pathway figure: A Structure-Based Approach for Mapping Adverse Drug Reactions to the Perturbation of Underlying Biological Pathways
